iEC1349_Crooks: Selenoamino acid metabolism
Organism: Escherichia coli ATCC 8739
1 reaction and 1 gene.
The model file names no subsystems; reactions are grouped by the subsystem or pathway that their identifiers have in BiGG, VMH, KEGG or MetaCyc, so a group may be only a fragment of its pathway.

- ATP + H2O + Selenide => AMP + Phosphate + Selenophosphate in the cytosol. Selenophosphate synthase (EC 2.7.9.3), encoded by ECOLC_RS10050. Rhea 18740, 18739; KEGG R03595; MetaNetX MNXR104322.